MNXR120372: renalase

Reaction: 1,6-dihydro-beta-NADP (MNXM162729) + H(+) (MNXM1) + O2 (MNXM735438) = NADP(+) (MNXM5) + H2O2 (MNXM732620)
Mass and charge balanced.
Compounds:
- 1,6-dihydro-beta-NADP (MNXM162729; chebi:88139), C21H26N7O17P3, charge -4, SMILES NC(=O)C1=CN([C@@H]2O[C@H](COP(=O)([O-])OP(=O)([O-])OC[C@H]3O[C@@H](N4C=NC5=C4N=CN=C5N)[C@H](OP(=O)([O-])[O-])[C@@H]3O)[C@@H](O)[C@H]2O)CC=C1
- H(+) (MNXM1; mnx:PROTON), H, charge 1, SMILES [H+]
- O2 (MNXM735438; chebi:15379), O2, charge 0, SMILES O=O
- NADP(+) (MNXM5; chebi:58349), C21H25N7O17P3, charge -3, SMILES NC(=O)C1=CC=C[N+]([C@@H]2O[C@H](COP(=O)([O-])OP(=O)([O-])OC[C@H]3O[C@@H](N4C=NC5=C4N=CN=C5N)[C@H](OP(=O)([O-])[O-])[C@@H]3O)[C@@H](O)[C@H]2O)=C1
- H2O2 (MNXM732620; chebi:16240), H2O2, charge 0, SMILES [H]OO[H]
EC numbers: 1.6.3.5 (renalase)

The same reaction in each source database:
- MetaCyc RXN-16773: 1,6-dihydro-beta-NADP + H+ + dioxygen = NADP+ + hydrogen peroxide
- Rhea 48000: 1,6-dihydro-beta-NADP + O2 + H(+) = H2O2 + NADP(+)
- ModelSEED rxn41671: O2 + H+ + 1,6-dihydro-beta-NADP = NADP + H2O2
